Caption: The biosynthetic pathway of the tomato alkaloids based on Akiyama et al. (). The nitrogen incorporation occurs in the earlier phase of the biosynthesis from cholesterol (). The genes names in tomato are shown as yellow entries, while the blue entries are the enzyme activities. 3βHSD, 3β-hydroxysteroid dehydrogenase; 3KSI, 3-ketosteroid isomerase; S5αR, steroid 5α-reductase; 3KSR, 3-ketosteroid reductase.
Paper: Amino acid–derived defense metabolites from plants: A potential source to facilitate novel antimicrobial development. Anutthaman Parthasarathy, et al. J Biol Chem. 2021;296:100438. PMC8024917, F2
Pathway figure: Biosynthetic pathway of the tomato alkaloids based on Akiyama et al
